Syndecan-3-mediated signaling events

Organism: Homo sapiens
Source: NCI-Nature Pathway Interaction Database syndecan_3_pathway

Outcomes:
- Food Intake and Energy Homeostasis Pathway: activated by: Syndecan-3/AgRP/MC4R
- neuron projection morphogenesis: activated by: Syndecan-3/Src/Cortactin
- neuron projection morphogenesis: activated by: Syndecan-3/Neurocan
- positive regulation of leukocyte migration: activated by: Syndecan-3/IL8
- limb bud formation: activated by: FGFR/FGF/Syndecan-3 {active}
- limb bud formation: activated by: Mesoderm Cell
- long-term memory: activated by: Syndecan-3/Fyn/Cortactin

Steps (the source gives no order; links and order are inferred where one step's product is used by another):

Step 1: Complex assembly
Reaction: AgRP + Syndecan-3 (SDC3) => Syndecan-3/AgRP
Where:
  Syndecan-3/AgRP = complex of AgRP, Syndecan-3 (SDC3)
PMID: 16289473, 11461706, 12851299
Leads to: step 2

Step 2: Complex assembly
Reaction: MC4R + Syndecan-3/AgRP + alpha-MSH (POMC) => alpha-MSH/MC4R + Syndecan-3/AgRP/MC4R
Where:
  alpha-MSH/MC4R = complex of alpha-MSH (POMC), MC4R
  Syndecan-3/AgRP/MC4R = complex of AgRP, MC4R, Syndecan-3 (SDC3)
PMID: 16289473, 12851299
Leads to: Food Intake and Energy Homeostasis Pathway

Step 3: Complex assembly
Reaction: IL8 (CXCL8) [extracellular region] + Syndecan-3 (SDC3) => Syndecan-3/IL8
Activated by: the process Rheumatoid Arthritis
Where:
  Syndecan-3/IL8 = complex of IL8 (CXCL8), Syndecan-3 (SDC3)
PMID: 16052590
Leads to: positive regulation of leukocyte migration

Step 4: Complex assembly
Reaction: 2 FGFR/FGF + Syndecan-3 (SDC3) => FGFR/FGF/Syndecan-3 {active}
Where:
  FGFR/FGF = complex of FGFR (FGFR3), FGF (FGFR2)
  FGFR/FGF/Syndecan-3 {active} = complex of 2 FGFR (FGFR3), Syndecan-3 (SDC3), 2 FGF (FGFR2)
PMID: 9133440, 8344959
Leads to: limb bud formation

Step 5: Complex assembly
Reaction: Syndecan-3 (SDC3) + Src/Cortactin => Syndecan-3/Src/Cortactin [growth cone]
Enzyme or catalyst: HB-Gam (PTN)
Where:
  Src/Cortactin = complex of Src, Cortactin (CTTN)
  Syndecan-3/Src/Cortactin = complex of Cortactin (CTTN) {O4'-phospho-L-tyrosine}, Src {O4'-phospho-L-tyrosine at 419}, Syndecan-3 (SDC3)
PMID: 9553134, 8175719, 16908672
Leads to: neuron projection morphogenesis

Step 6: Complex assembly
Reaction: Neurocan (NCAN) + Syndecan-3 (SDC3) => Syndecan-3/Neurocan
Where:
  Syndecan-3/Neurocan = complex of Neurocan (NCAN), Syndecan-3 (SDC3)
PMID: 15198637
Leads to: neuron projection morphogenesis

Step 7: Complex assembly
Reaction: Fyn/Cortactin + Syndecan-3 (SDC3) => Syndecan-3/Fyn/Cortactin [growth cone]
Where:
  Fyn/Cortactin = complex of Cortactin (CTTN), Fyn
  Syndecan-3/Fyn/Cortactin = complex of Cortactin (CTTN) {O4'-phospho-L-tyrosine}, Fyn {active, O4'-phospho-L-tyrosine at 420}, Syndecan-3 (SDC3)
PMID: 9952400, 9553134
Leads to: long-term memory

Step 8
Reaction: Syndecan-3 (SDC3) => Syndecan-3 (CTF) (SDC3) + Syndecan-3 (Soluble) (SDC3) [extracellular region]
Enzyme or catalyst: MMPs {active}
Activated by: the process Schwann Cell
PMID: 12929127
Leads to: step 9

Step 9
Reaction: Syndecan-3 (CTF) (SDC3) => Syndecan-3 (Cyto) (SDC3) [cytoplasm]
Enzyme or catalyst: Gamma Secretase {form 2} [plasma membrane]
Where:
  Gamma Secretase {form 2} = complex of PSENEN, APH1B, NCSTN, APH1A, PSEN1
PMID: 14504279

Step 10: Complex assembly
Reaction: Syndecan-3 (SDC3) + EGFR => Syndecan-3/EGFR
Where:
  Syndecan-3/EGFR = complex of Syndecan-3 (SDC3), EGFR
PMID: 16908672

Step 11: Complex assembly
Reaction: CASK + Syndecan-3 (SDC3) => Syndecan-3/CASK
Where:
  Syndecan-3/CASK = complex of CASK, Syndecan-3 (SDC3)
PMID: 9660869, 10460248

Step 12
Reaction: Syndecan-3 (SDC3) => Syndecan-3 (SDC3) {O-phospho-L-serine}
Enzyme or catalyst: PKC (PRRT2) {active}
PMID: 8528141

Members (23): AGRP, APH1A, APH1B, CASK, CTTN, CXCL8, EGFR, FGF19, FGF23, FGFR2, FGFR3, FGFR4, FYN, MC4R, NCAN, NCSTN, POMC, PRRT2, PSEN1, PSENEN, PTN, SDC3, SRC